Data on one enzyme class from the literature (BRENDA)

Staudenmaier, H.; Van Hove, B.; Yaraghi, Z.; Braun, V. Nucleotide sequences of the fecBCDE genes and locations of the proteins suggest a periplasmic-binding-protein-dependent transport mechanism for iron(III) dicitrate in Escherichia coli (1989), J. Bacteriol., 171, 2626-2633.
Organisms: Escherichia coli
Natural substrates and products: ATP + H2O + ferric dicitrate/out -> ADP + phosphate + ferric dicitrate/in (fec-transport system)
Localisation: cytoplasmic membrane (FecD); cytoplasmic membrane (FecC); outer membrane (FecA, receptor); periplasm (fecB)
Subunits: ATP-transporter; fec-transport system for citrate dependent iron uptake, components involved are FecA, FecB, FecC, FecD, FecE
Molecular weight: 28190 Da (FhuE, nucleotide sequence); 29500 Da (FecD, SDS-PAGE); 30000 Da (FecB, SDS-PAGE, nucleotide sequence); 32000 Da (FecC, SDS-PAGE); 34150 Da (FecD); 35370 Da (FecC, nucleotide sequence)
Cloning: fec

Hayrapetyan, H.; Siezen, R.; Abee, T.; Groot, M. Comparative genomics of iron-transporting systems in Bacillus cereus strains and impact of iron sources on growth and biofilm formation (2016), Front. Microbiol., 7, 842 .
Organisms: Bacillus cereus, Bacillus cereus ATCC10987, Bacillus cereus ATCC14579
Natural substrates and products: ATP + H2O + Fe3+-dicitrate-[dicitrate-binding protein][side 1] -> ADP + phosphate + Fe3+-dicitrate[side 2] + [dicitrate-binding protein][side 1] [Bacillus cereus, Bacillus cereus ATCC10987, Bacillus cereus ATCC14579]

Enzyme: EC 7.2.2.18: ABC-type ferric citrate transporter.
Hayrapetyan 2016, Names used: fecC [Bacillus cereus]; fecD [Bacillus cereus]; fhuD [Bacillus cereus]; iron (III) dicitrate ABC transporter [Bacillus cereus]; iron dicitrate transporter [Bacillus cereus]